Reaction: H+ + NADPH + O2 + Liquiritigenin <-> H2O + NADP+ + Garbanzol (SABIO-RK)

Glycyrrhiza echinata: 2-hydroxyisoflavanone synthase (EC 1.14.14.87), CYP93C2 (Q9SXS3). Source: Key amino acid residues required for aryl migration catalysed by the cytochrome P450 2-hydroxyisoflavanone synthase (PMID 12207646).
  - O2 + NADPH + Liquiritigenin + H+ => H2O + Garbanzol + NADP+